cannogenin thevetoside
Homo sapiens, Comparative Toxicogenomics Database, MeSH C100098

Interactions in context:
- cannogenin thevetoside inhibits the reaction [ABCB1 protein results in increased transport of quinidinium] (PMID 23104431)
